Type: peptide

Targets:
1. chemerin receptor 1 [CMKLR1] (agonist, full agonist; pKd 7.6-8.1; human; PMID 18165312, 14701797)
2. chemerin receptor 2 [CMKLR2] (agonist, selective; pEC50 9.0; human; PMID 18165312)

Ligand: chemerin C-terminal peptide